Chemistry, Biosynthesis and Pharmacology of Sarsasapogenin: A Potential Natural Steroid Molecule for New Drug Design, Development and Therapy
Chemistry, Biosynthesis and Pharmacology of Sarsasapogenin: A Potential Natural Steroid Molecule for New Drug Design, Development and Therapy. Nur Hanisah Mustafa, et al. Molecules. 2022 Mar;27(6):2032. PMC8955086, F6

Sarsasapogenin mechanism of action in inflammasome activation and AGE. NLRP3 is triggered by a wide variety of stimuli, including LPS via Toll-like receptors (TLR), which results in the manufacture of the cytokine precursor via NF-kB and other inflammasome constituents, including NLRP3. Sarsasapogenin inhibits the activation of the NLRP3 inflammasome and the AGE pathway, vastly improving diabetic nephropathy in rats. Abbreviations: N-GSDMD, N-terminal Gasdermin-D; GSDMD, Gasdermin-D; NLRP3, NLR family pyrin domain containing 3; NLRC4, NLR Family CARD Domain Containing 4; AGE, Advanced glycation end products; PKC, Protein kinase C.

Automatic matches of the figure's words to Homo sapiens gene names (unchecked): NLRP3, NLRC4, GSDMD
